glycocholate (Homo sapiens): relations recorded in HumanCyc
These relations were computed from reaction records, so a cited paper may support only one of the underlying steps.

glycocholate is produced from choloyl-CoA(4-) [PMID 2037576, 3741411, 6884990, 8034703, 10884298, 11980911 and 5 more]; glycine zwitterion [PMID 2037576, 8034703, 10884298, 11980911, 12543708, 12663868 and 1 more].